Pathway figure: Interactive Gene Expression Between Metarhizium anisopliae JEF-290 and Longhorned Tick Haemaphysalis longicornis at Early Stage of Infection
Paper: Interactive Gene Expression Between Metarhizium anisopliae JEF-290 and Longhorned Tick Haemaphysalis longicornis at Early Stage of Infection. Mi Rong Lee, et al. Front Physiol. 2021;12:643389. PMC8170561, F4

Caption: Enriched pathways of infected longhorned tick. KEGG pathway were summarized. Yellow box parts of the KEGG pathway can be involved with Glycolysis and Gluconeogenesis and TCA cycle (figure from KEGG database).
